Target: EEF1A1
Organism: Homo sapiens
Identifier: P68104
Protein name: Elongation factor 1-alpha 1

Regulation collected from pathway and interaction resources:
1. PRKCD (Protein kinase C delta type) acts on EEF1A1 [HPRD, HPRD-phos, PhosphoPoint, PhosphoSite, REACH, SIGNOR, Sparser, iPTMnet, phosphoELM; PMID 20068231, 7890750, 95197647, 24487064, 32636937]
2. BRAF (Serine/threonine-protein kinase B-raf) inhibits EEF1A1 [PhosphoSite, REACH, RLIMS-P, SIGNOR, Sparser, iPTMnet; PMID 22378069, 26212729]
3. EEF1G (Elongation factor 1-gamma) activates EEF1A1 [HINT, Wang; PMID 33961781, 35271311]
4. PASK (PAS domain-containing serine/threonine-protein kinase) acts on EEF1A1 [HPRD, PhosphoSite, SIGNOR, dbPTM, iPTMnet, phosphoELM; PMID 17595531, 24405853]
5. PRKCB (Protein kinase C beta type) activates EEF1A1 [HPRD, NetworKIN, PhosphoSite, SIGNOR, phosphoELM; PMID 17570479, 20923971]
6. XPO5 (Exportin-5) activates EEF1A1 [HPRD, SPIKE, Wang; PMID 12426393, 16189514]
7. EEF1B2+EEF1D+EEF1G complex activates EEF1A1 [SIGNOR; PMID 23699257]
8. PINK1 (Serine/threonine-protein kinase PINK1, mitochondrial) acts on EEF1A1 [PhosphoSite; PMID 33354788]
9. ROCK2 (Rho-associated protein kinase 2) acts on EEF1A1 [HPRD, PhosphoSite, Sparser, iPTMnet, phosphoELM; PMID 29353861]
10. TGFBR1 (TGF-beta receptor type-1) inhibits EEF1A1 [PhosphoSite, REACH, SIGNOR, Sparser, dbPTM, iPTMnet; PMID 20832312]
11. TP53 (Cellular tumor antigen p53) activates EEF1A1 [SPIKE; PMID 18431400]
12. USP11 (Ubiquitin carboxyl-terminal hydrolase 11) activates EEF1A1 [SIGNOR; PMID 37973952]
13. Signalling regulators without a cited paper, each acts on EEF1A1: ATM [SPIKE]; CHUK, IKBKB, IKBKE, MAP3K14, MAP3K3 [PhosphoPoint]; MAP3K7 [PhosphoPoint, PhosphoSite]; PRKCA, PRKCE, PRKCG [HPRD, PhosphoSite, phosphoELM]
14. Signalling regulators without a cited paper, each activates EEF1A1: EEF1B2, EEF1D [Wang]; ELF3 [Cui2007, Wang]
15. TP53 (Cellular tumor antigen p53) induces transcription of EEF1A1 [DoRothEA-reviews, ExTRI, GEREDB, RegNetwork, TRED, DoRothEA confidence A; PMID 23799104, 9269753, 18431400]
16. AR (Androgen receptor) regulates transcription of EEF1A1 [HTRIdb; PMID 20610535]
17. E2F4 (Transcription factor E2F4) regulates transcription of EEF1A1 [HTRIdb; PMID 17531812]
18. FOXP3 (Forkhead box protein P3) regulates transcription of EEF1A1 [HTRIdb; PMID 20554955]
19. 5459184 inhibits EEF1A1 [SIGNOR; PMID 26651998]
20. Phosphorylation at Ser21 by BRAF [PhosphoSite, REACH, SIGNOR; PMID 22378069, 26212729]
21. Phosphorylation at Ser53 by PRKCB [SIGNOR; PMID 20923971]
22. Phosphorylation at Thr88 by BRAF [PhosphoSite, REACH, RLIMS-P, SIGNOR, Sparser; PMID 22378069]
23. Phosphorylation at Thr261 by MAP3K7 [PhosphoSite]
24. Phosphorylation at Ser300 by TGFBR1 [PhosphoSite, REACH, SIGNOR, Sparser, dbPTM; PMID 20832312]
25. Phosphorylation at Ser396 by PINK1 [PhosphoSite]
26. Phosphorylation at Thr432 by PRKCD [HPRD, KEA, PhosphoSite, REACH, SIGNOR, Sparser, phosphoELM; PMID 20068231, 7890750, 95197647, 24487064, 32636937]; PASK [HPRD, PhosphoSite, dbPTM, phosphoELM; PMID 17595531]; PRKCB [HPRD, KEA, PhosphoSite, phosphoELM; PMID 17570479]; ROCK2 [HPRD, PhosphoSite, Sparser, phosphoELM; PMID 29353861]; PRKCA [HPRD, PhosphoSite, phosphoELM]; PRKCG [HPRD, PhosphoSite, phosphoELM]; PRKCE [HPRD, PhosphoSite, phosphoELM]
27. Deubiquitination at Lys439 by USP11 [SIGNOR; PMID 37973952]
28. Binding partners, no direction known: ACTB [BioGRID, HPRD; PMID 34248858, 11854414]; ARIH2 [HPRD, SPIKE; PMID 16169070]; ASAP1 [Cui2007, Wang]; AXIN1 [HPRD, SPIKE; PMID 16169070]; BBS1 [Lit-BM-17, SPIKE; PMID 18000879]; BRMS1 [HPRD, SPIKE; PMID 16169070]; BTBD2 [HPRD, SPIKE; PMID 16169070]; CCL18 [HPRD, InnateDB, SPIKE; PMID 16169070]; CEBPB [Cui2007, Wang]; CKS2 [HPRD, SPIKE; PMID 16169070]; COX17 [HPRD, SPIKE; PMID 16169070]; CRADD [HPRD, SPIKE; PMID 16169070]; CRCT1 [HPRD, SPIKE; PMID 16169070]; DARS1 [HPRD, SPIKE; PMID 7806521, 16189514]; DLEU1 [HPRD, SPIKE; PMID 16169070]; DYNLL1 [HPRD, SPIKE; PMID 16169070]; EEF1A1 [HPRD, NetPath; PMID 15835887, 9852145]; EIF3F [HPRD, SPIKE; PMID 16169070]; EXOSC4 [HPRD, SPIKE; PMID 15231747, 16189514]; FAS [HPRD, SPIKE; PMID 16169070]; GADD45G [HPRD, Lit-BM-17, SPIKE; PMID 15383276, 21900206, 16713569]; HSPE1 [HPRD, SPIKE; PMID 16169070]; ITSN1 [HPRD, SPIKE; PMID 16169070]; KIF1B [HPRD, SPIKE; PMID 16169070]; LAMA4 [HPRD, SPIKE; PMID 16169070]; LAMTOR1 [HPRD, SPIKE; PMID 16169070]; LAMTOR5 [HPRD, Lit-BM-17, SPIKE; PMID 16169070, 23414517]; LSM3 [HPRD, SPIKE; PMID 16169070]; MAD2L1BP [HPRD, SPIKE; PMID 16169070]; MAGED2 [HPRD, SPIKE; PMID 16169070]
29. Binding partners, no direction known: MDM2 [HINT, IntAct; PMID 17373842, 23260144]; MLLT3 [HPRD, SPIKE; PMID 16169070]; MNAT1 [HPRD, SPIKE; PMID 16169070]; MRPL42 [HINT, HPRD, SPIKE; PMID 33961781, 16169070]; NEU1 [HPRD, SPIKE; PMID 16169070]; ORMDL3 [HPRD, SPIKE; PMID 16169070]; PAEP [HPRD, SPIKE; PMID 16169070]; PAFAH1B3 [HPRD, SPIKE; PMID 16169070]; PAPSS1 [HPRD, SPIKE; PMID 16169070]; PCDHA4 [HPRD, SPIKE; PMID 16169070]; PCNA [HINT, Lit-BM-17; PMID 20849852]; PFN2 [HPRD, SPIKE; PMID 16169070]; PHYHIP [HPRD, SPIKE; PMID 16169070]; PLAUR [HPRD, SPIKE; PMID 16169070]; POLE2 [HPRD, SPIKE; PMID 16169070]; POLR2C [HPRD, SPIKE; PMID 16169070]; PQBP1 [HPRD, SPIKE; PMID 16169070, 16713569]; PSG9 [HPRD, SPIKE; PMID 16169070]; PSMD11 [HPRD, SPIKE; PMID 16169070]; PTPN4 [HPRD, SPIKE; PMID 16169070]; PTPRCAP [HPRD, SPIKE; PMID 16169070]; RAB27A [HPRD, SPIKE; PMID 16169070]; RAD23A [DOMINO, SPIKE; PMID 16712842]; RAD23B [DOMINO, SPIKE; PMID 16712842]; RFC5 [HPRD, SPIKE; PMID 16169070]; RNF10 [HPRD, SPIKE; PMID 16169070]; RPA2 [HPRD, Lit-BM-17, SPIKE; PMID 16169070, 24332808]; RPLP1 [HPRD, SPIKE; PMID 16169070]; RSRC1 [HPRD, SPIKE; PMID 16169070]; SDHAF2 [HPRD, SPIKE; PMID 16169070]
30. Binding partners, no direction known: SERPINB9 [HPRD, SPIKE; PMID 16169070]; SMAD2 [Cui2007, HPRD, SPIKE, Wang; PMID 15231748]; SMAD3 [Cui2007, Wang]; SMAD4 [HPRD, SPIKE; PMID 15231748, 16189514]; SSR1 [HPRD, SPIKE; PMID 16169070]; STMN2 [HPRD, SPIKE; PMID 16169070]; SULT1E1 [HPRD, SPIKE; PMID 16169070]; TAF9 [HPRD, SPIKE; PMID 16169070, 16713569]; TGIF1 [HPRD, SPIKE; PMID 16169070]; TMPRSS3 [HPRD, SPIKE; PMID 16169070]; TP53BP2 [HPRD, SPIKE; PMID 16169070, 16713569]; TPT1 [HINT, HPRD, InnateDB; PMID 14623968, 27607350]; TRDMT1 [HPRD, SPIKE; PMID 16169070]; TSPY1 [HPRD, SPIKE; PMID 18649364]; TTLL12 [HINT, HuRI, IntAct; PMID 33961781, 32296183]; TTR [HPRD, SPIKE; PMID 16169070]; UBQLN4 [HPRD, SPIKE; PMID 16169070, 16713569]; XRN2 [HPRD, SPIKE; PMID 15231747, 16189514]; YJU2B [HPRD, SPIKE; PMID 16169070]; YWHAZ [HINT, SPIKE; PMID 15161933, 17361185]; ZBTB16 [HPRD, Lit-BM-17, SPIKE; PMID 16828757, 17145710]; ZCCHC10 [HPRD, SPIKE; PMID 16169070]; ZNF24 [HPRD, SPIKE; PMID 16169070]; ZPR1 [BioGRID, Cui2007, HINT, HPRD, NetPath, SPIKE, Wang; PMID 9852145, 33961781, 16189514, 8650580]

Intercellular roles and location: ecm, intracellular, plasma membrane
NetPath pathways: Epidermal growth factor receptor (EGFR)
SignaLink pathways: Receptor tyrosine kinase